5-methoxycarbonylmethoxyU34-tRNA (cpd36844) in ModelSEED biochemistry

formula C12H14N2O15P2R2, charge -2; SMILES *OP(=O)([O-])OC[C@H]1O[C@@H](n2cc(OCC(=O)OC)c(=O)[nH]c2=O)[C@H](O)[C@@H]1OP(=O)([O-])O*

Synonyms: a 5-(methoxycarbonylmethoxy)uridine34 in tRNA; a mcmo5U34 in tRNA

MetaCyc 5-methoxycarbonylmethoxyU34-tRNA

Formed in:
- S-Adenosyl-L-methionine + 5-oxyacetylU34-tRNA <=> S-Adenosyl-homocysteine + 5-methoxycarbonylmethoxyU34-tRNA (rxn44790, EC 2.1.1.M28)
Consumed in:
- S-Adenosyl-L-methionine + 5-methoxycarbonylmethoxyU34-tRNA <=> S-Adenosyl-homocysteine + H+ + mcmo5U34m-tRNA (rxn47093, EC 2.1.1.M27)